Regulator: PRDM16
Type: protein
Organism: Homo sapiens
Identifier: Q9HAZ2
Protein name: Histone-lysine N-methyltransferase PRDM16

Targets:
1. PRDM16 up-regulates Brown_adipogenesis (phenotype) (indirect). PMID 18719582
2. PRDM16 down-regulates Skeletal_muscle_differentiation (phenotype) (indirect). PMID 18719582
3. PRDM16 up-regulates PPARG by binding. PMID 18719582
4. PRDM16 up-regulates SKI by binding. PMID 19049980